Pathway figure: Sestrin modulates cell signaling networks in physiological responses to environmental stresses
Paper: Sestrins in Physiological Stress Responses. Myungjin Kim, et al. Annu Rev Physiol. ;83:381-403. PMC7878365, F3
Possible Homo sapiens genes, matched automatically to the figure's text: EIF2A, ATF6, ATF4, XBP1, SESN2, ULK1, KEAP1, SESN1, SESN3, SMAD7, SMAD2, SMAD3, SMAD4

Caption: (A) Sestrin2 regulates feedback of ER stress in hepatocytes.(B) Sestrin2 reduces oxidative damage.(C) Sestrins promote insulin-AKT signaling(D) Sestrins suppress the TGFβ pathway in hepatic stellate cells.
